Automatic matches of the figure's words to Homo sapiens gene names (unchecked): OGT, OGA, LDHA, PFKFB3

Caption: OGT links cancer cell metabolism and cell survival via regulation of HIF-1α. Schematic depicting the pathway by which oncogenes increase OGT (and decrease OGA) levels and decrease production of α-KG, a key metabolite that regulates HIF-1α hydroxylation and stabilization. Once HIF-1α is stabilized, it increases transcription of key glycolytic enzymes including GLUT1 that increase glycolytic flux, and blocks ER stress-mediated signals and apoptotic factors including Bcl-2 family proteins such as Bim, thus contributing to cancer cell survival. α-KG, α-ketoglutarate; Bim, Bcl2-interacting mediator of cell death; CHOP, C/EBP homologous protein; Fructose-6-P, fructose-6-phosphate; GLUT1, glucose transporter 1; HBP, hexosamine biosynthetic pathway; HIF-1α, hypoxia inducible factor 1α; HRE, HIF-1 response element; LDHA, lactate dehydrogenase A; OGA, O-GlcNAcase; OGT, O-GlcNAc transferase; OH, hydroxyl group; PERK, PRKR-like endoplasmic reticulum kinase; PFK-1, phosphofructokinase-1; PFKFB3, 6-phosphofructo-2-kinase/fructose-2,6-biphosphatase 3; Pro, proline; PUMA, p53-upregulated modulator of apoptosis; UDP-GlcNAc, uridine diphosphate N-acetylglucosamine.
Paper: Sweet connections: O-GlcNAcylation links cancer cell metabolism and survival. Christina M Ferrer, et al. Mol Cell Oncol. 2015 Jan-Mar;2(1):e961809. PMC4905223, F1
Pathway figure: OGT links cancer cell metabolism and cell survival via regulation of HIF-1A
